ZNF684: innate immunity interactions
Curated in InnateDB. Organism: Homo sapiens.

APP interacts with ZNF684 (physical association). protein array, PMID 21832049